Fabp1, Fabp2 mouse PMID:23990461
GO-CAM causal activity model. Organism: Mus musculus.

Activities:
1. activity of Fabp1 [mutant phenotype: PMID 23990461]
   is causally upstream of or within step 2 (response to food) [mutant phenotype: PMID 23990461]

2. response to food
   high fat diet

3. activity of Fabp2 [mutant phenotype: PMID 23990461]
   is causally upstream of or within step 4 (response to food) [mutant phenotype: PMID 23990461]

4. response to food
   high fat diet

5. activity of Fabp1 [mutant phenotype: PMID 23990461]
   is causally upstream of or within step 6 (lipid metabolic process) [mutant phenotype: PMID 23990461]

6. lipid metabolic process
   occurs in: stomach mucosa [PMID 23990461]

7. activity of Fabp2 [mutant phenotype: PMID 23990461]
   is causally upstream of or within step 8 (lipid metabolic process) [mutant phenotype: PMID 23990461]

8. lipid metabolic process
   occurs in: stomach mucosa [PMID 23990461]

9. activity of Fabp1 [mutant phenotype: PMID 23990461]
   is causally upstream of or within monoacylglycerol metabolic process [mutant phenotype: PMID 23990461]

10. activity of Fabp2 [mutant phenotype: PMID 23990461]
   is causally upstream of or within fatty acid metabolic process [mutant phenotype: PMID 23990461]

11. activity of Fabp1 [mutant phenotype: PMID 23990461]
   is causally upstream of or within fatty acid oxidation [mutant phenotype: PMID 23990461]

12. activity of Fabp1 [mutant phenotype: PMID 23990461]
   is causally upstream of or within energy homeostasis [mutant phenotype: PMID 23990461]

13. activity of Fabp2 [mutant phenotype: PMID 23990461]
   is causally upstream of or within energy homeostasis [mutant phenotype: PMID 23990461]

14. activity of Fabp1 [mutant phenotype: PMID 23990461]
   is causally upstream of or within cannabinoid signaling pathway [mutant phenotype: PMID 23990461]

Gene products: Fabp1, Fabp2